matrix adhesion
Organism: Homo sapiens
Source: Zhong2015, type

Members (84):
- ABI3BP, AGER, ANOS1, ANTXR1, AXL, CD36, CD44, FBLN5, FBLN7, FN1, FREM1, FREM2, FREM3, HSPG2, IBSP, ITGA1, ITGA10, ITGA11, ITGA2, ITGA2B, ITGA3, ITGA4, ITGA5, ITGA6, ITGA7, ITGA8, ITGA9, ITGAD, ITGAE, ITGAL, ITGAM, ITGAV, ITGAX, ITGB1, ITGB1BP1, ITGB2, ITGB3, ITGB3BP, ITGB4, ITGB5, ITGB6, ITGB7, ITGB8, ITGBL1, LAMA1, LAMA2, LAMA3, LAMA4, LAMA5, LAMB1
- LAMB2, LAMB3, LAMB4, LAMC1, LAMC2, LAMC3, LYVE1, MFAP4, NCAN, NID2, OLFM4, PVR, REG3A, RELN, RPSA, SGCE, TEK, TGFBI, THBS1, THBS2, THBS3, THBS4, THY1, TINAG, TMEM8B, TNC, TNN, TNR, TNXB, UMODL1, USH2A, VCAN, WNT1, WNT3A